FAM43A (Homo sapiens): relations recorded in Comparative Toxicogenomics Database
Gene-to-gene relations here were derived automatically, often by joining two papers through a shared chemical. They need not mean that one gene acts on the other.

FAM43A has its expression controlled by AHR [PMID 25445724]; NOG [PMID 27188386].
FAM43A is affected by (R)-pantothenic acid [PMID 19397697]; 15-acetyldeoxynivalenol [PMID 23792671]; 17beta-estradiol [PMID 19167446, 23019147, 31614463]; 2,3,7,8-tetrachlorodibenzodioxine [PMID 25445724, 30096437]; 2-palmitoylglycerol [PMID 37199045]; Arsenic [PMID 25304211, 27838757, 32525701]; Enterolactone [PMID 19167446]; Lactic Acid [PMID 30851411]; Licochalcone B [PMID 33647349]; Resveratrol [PMID 19167446]; Zinc deficiency [PMID 18593933]; acrylamide [PMID 28959563, 32763439]; afimoxifene [PMID 21233418]; aflatoxin B1 [PMID 20106945]; aldehyde [PMID 25014914]; all-trans-retinoic acid [PMID 33167477]; aristolochic acid A [PMID 33212167]; arsenite(3-) [PMID 23974009]; avobenzone [PMID 31016361]; azathioprine [PMID 22623647]; belinostat [PMID 26272509, 27188386]; benzo[a]pyrene [PMID 20064835, 20106945, 21632981, 27901495, 32234424]; benzo[a]pyrene diol epoxide I [PMID 19150397, 20382639]; beta-naphthoflavone [PMID 32858204]; bisphenol A [PMID 29275510, 32156529].
FAM43A is affected by bortezomib [PMID 20977926]; butanal [PMID 26079696]; cisplatin [PMID 27594783]; cobalt dichloride [PMID 19320972]; coumestrol [PMID 19167446]; crocidolite asbestos [PMID 29523930]; cyclosporin A [PMID 20106945, 21632981, 25562108]; dexamethasone [PMID 25047013]; dorsomorphin [PMID 27188386]; doxorubicin [PMID 29803840]; entinostat [PMID 26272509, 27188386]; estrogen [PMID 21233418]; formaldehyde [PMID 20655997]; genistein [PMID 23019147]; hydroquinone [PMID 31256213]; lead(0) [PMID 28903495]; leflunomide [PMID 28988120]; methotrexate [PMID 24449571]; methylisothiazolinone [PMID 31629900]; nickel sulfate [PMID 22714537]; niclosamide [PMID 36318118]; panobinostat [PMID 26272509, 27188386]; paracetamol [PMID 29067470]; pentanal [PMID 26079696]; phenylmercury acetate [PMID 26272509, 27188386].
FAM43A is affected by progesterone [PMID 20864642, 23018184]; propanal [PMID 26079696]; quercitrin [PMID 25193878]; sodium arsenite [PMID 34032870]; sulforaphane [PMID 31838189]; sunitinib [PMID 31533062]; temozolomide [PMID 31758290]; trichostatin A [PMID 24935251, 26272509, 27188386]; tris(2-butoxyethyl) phosphate [PMID 29024780]; urethane [PMID 28818685]; valproic acid [PMID 23179753, 24383497, 24935251, 25979313, 26272509, 27188386]; zoledronic acid [PMID 24714768].